Functional roles, each with the reactions it catalyses.

Ribosomal large subunit pseudouridine synthase A (EC 4.2.1.70)
  Uracil + ribose-5-phosphate <=> H2O + Pseudouridine 5'-phosphate (rxn00776)
Ribosomal large subunit pseudouridine synthase C (EC 4.2.1.70)
  Uracil + ribose-5-phosphate <=> H2O + Pseudouridine 5'-phosphate (rxn00776)
Ribosomal large subunit pseudouridine synthase D (EC 4.2.1.70)
  Uracil + ribose-5-phosphate <=> H2O + Pseudouridine 5'-phosphate (rxn00776)
tRNA (Guanine37-N1) -methyltransferase (EC 2.1.1.31)
  (nothing) <=> RNA transcription (rxn13784)

These steps belong to the SEED subsystem Ribosome biogenesis bacterial.
Class: Protein Metabolism > Protein biosynthesis